Ly75 (MGI:MGI:106662)
GO-CAM causal activity model. Organism: Mus musculus.

Other statements:
- Ly75 (located in external side of plasma membrane (part of leukocyte)) [PMID 20709950]
- Ly75 (located in external side of plasma membrane (part of plasmacytoid dendritic cell)) [PMID 10648399]